A KEGG ortholog group

Functional classification
- KEGG Orthology (KO) > Brite Hierarchies > Protein families: genetic information processing > Membrane trafficking
- KEGG Orthology (KO) > Brite Hierarchies > Protein families: signaling and cellular processes > Exosome
- KEGG Orthology (KO) > Brite Hierarchies > Protein families: signaling and cellular processes > GTP-binding proteins
- Membrane trafficking > Endosome - Lysosome transport > Rab GTPases and associated proteins > Rab GTPases
- Exosome > Exosomal proteins > Exosomal proteins of haemopoietic cells  (B-cell, T-cell, DC-cell, reticulocyte, and mast cell)
- Exosome > Exosomal proteins > Exosomal proteins of other body fluids (saliva and urine)
- GTP-binding proteins > Small (monomeric) G-proteins > Rab Family > Rab20/21/24 [OT]

Name of this ortholog: Ras-related protein Rab-21
KEGG ortholog K07890
Symbol: RAB21

Genes in model organisms
- Homo sapiens (human): RAB21
- Mus musculus (house mouse): Rab21
- Drosophila melanogaster (fruit fly): Rab21
- Caenorhabditis elegans (nematode): C56E6.2, rab-21
- Rattus norvegicus (rat): Rab21
- Danio rerio (zebrafish): rab21
- Oryza sativa japonica (Japanese rice): 4338469

References
- Jean S et al. Sbf/MTMR13 coordinates PI(3)P and Rab21 regulation in endocytic control of cellular remodeling. Mol Biol Cell 23:2723-40 (2012) doi:10.1091/mbc.E12-05-0375
- Pellinen T et al. Integrin trafficking regulated by Rab21 is necessary for cytokinesis. Dev Cell 15:371-85 (2008) doi:10.1016/j.devcel.2008.08.001
